# Bemnifosbuvir sulfate (USAN)
KEGG drug D12260

Properties
- Formula: (C24H33FN7O7P)2. H2SO4
- Exact mass: 1260.4000
- Mol weight: 1261.15

Efficacy
- Antiviral

Targets
- SARS coronavirus replicase
- HCV NS5B polymerase

Pathways of the targets
- Viral genome structure (ko03230)
- Viral replication (ko03240)
- Hepatitis C (ko05160)
- Coronavirus disease (ko05171)

Class
- Antiviral
- DG03198  Anti-HCV agent
- DG02000  HCV NS5B polymerase inhibitor
- DG03174  Anti-SARS-CoV-2 agent

Classification
- Drug groups > Antiviral > DG03198  Anti-HCV agent > DG02000  HCV NS5B polymerase inhibitor > DG03210  Bemnifosbuvir
- Drug groups > Antiviral > DG03174  Anti-SARS-CoV-2 agent > DG03210  Bemnifosbuvir
- Antimicrobials > Antivirals > Genome replication inhibitor > HCV NS5A/NS5B inhibitor

Comment
- Treatment of COVID-19
- Chemical structure group: DG03210

Cross-references
- CAS: 2241337-84-6
- PubChem: 497620673
